# Cytochrome c oxidase subunit 1 (UniProt Q5BP91, BMDBP00021)

Organism: Bos taurus
Type: enzyme
General function: Energy production and conversion
Specific function: Cytochrome c oxidase is the component of the respiratory chain that catalyzes the reduction of oxygen to water. Subunits 1-3 form the functional core of the enzyme complex. CO I is the catalytic subunit of the enzyme. Electrons originating in cytochrome c are transferred via the copper A center of subunit 2 and heme A of subunit 1 to the bimetallic center formed by heme A3 and copper B.

## Associated metabolites
Copper; Heme

## Pathways
Energy metabolism; Oxidative phosphorylation